XMP biosynthesis via salvage pathway in Pseudomonas putida (strain GB-1)

Class: Purine metabolism

Sub-pathway: XMP from xanthine
Step 1 of 1: Xanthine phosphoribosyltransferase, gene xpt (PputGB1_5317), UniProt B0KQ69, EC 2.4.2.22
  XMP + diphosphate = xanthine + 5-phospho-alpha-D-ribose 1-diphosphate [RHEA:10800]
  Location: Cytoplasm
  Evidence for the pathway: by sequence model
